MNXR152004: UDP-N-acetylenolpyruvoylglucosamine reductase

Reaction: UDP-N-acetyl-alpha-D-muramate (MNXM1107410) + NADP(+) (MNXM5) = H(+) (MNXM1) + UDP-N-acetyl-3-O-(1-carboxyvinyl)-alpha-D-glucosamine (MNXM731472) + NADPH (MNXM738702)
Mass and charge balanced.
Compounds:
- UDP-N-acetyl-alpha-D-muramate (MNXM1107410; chebi:70757), C20H28N3O19P2, charge -3, SMILES CC(=O)N[C@H]1[C@@H](OP(=O)([O-])OP(=O)([O-])OC[C@H]2O[C@@H](N3C=CC(=O)NC3=O)[C@H](O)[C@@H]2O)O[C@H](CO)[C@@H](O)[C@@H]1O[C@H](C)C(=O)[O-]
- NADP(+) (MNXM5; chebi:58349), C21H25N7O17P3, charge -3, SMILES NC(=O)C1=CC=C[N+]([C@@H]2O[C@H](COP(=O)([O-])OP(=O)([O-])OC[C@H]3O[C@@H](N4C=NC5=C4N=CN=C5N)[C@H](OP(=O)([O-])[O-])[C@@H]3O)[C@@H](O)[C@H]2O)=C1
- H(+) (MNXM1; mnx:PROTON), H, charge 1, SMILES [H+]
- UDP-N-acetyl-3-O-(1-carboxyvinyl)-alpha-D-glucosamine (MNXM731472; chebi:68483), C20H26N3O19P2, charge -3, SMILES C=C(O[C@H]1[C@H](O)[C@@H](CO)O[C@H](OP(=O)([O-])OP(=O)([O-])OC[C@H]2O[C@@H](N3C=CC(=O)NC3=O)[C@H](O)[C@@H]2O)[C@@H]1NC(C)=O)C(=O)[O-]
- NADPH (MNXM738702; chebi:57783), C21H26N7O17P3, charge -4, SMILES NC(=O)C1=CN([C@@H]2O[C@H](COP(=O)([O-])OP(=O)([O-])OC[C@H]3O[C@@H](N4C=NC5=C4N=CN=C5N)[C@H](OP(=O)([O-])[O-])[C@@H]3O)[C@@H](O)[C@H]2O)C=CC1
EC numbers: 1.1.1.158 (Transferred entry: 1.3.1.98); 1.3.1.98 (UDP-N-acetylmuramate dehydrogenase)

The same reaction in each source database:
- BiGG UAPGR (UDP-N-acetylenolpyruvoylglucosamine reductase): Nicotinamide adenine dinucleotide phosphate + UDP-N-acetylmuramate = H+ + Nicotinamide adenine dinucleotide phosphate - reduced + UDP-N-acetyl-3-O-(1-carboxyvinyl)-D-glucosamine
- KEGG R03192 (UDP-N-acetylmuramate:NADP+ oxidoreductase): UDP-N-acetylmuramate + NADP+ <=> UDP-N-acetyl-3-(1-carboxyvinyl)-D-glucosamine + NADPH + H+
- MetaCyc UDPNACETYLMURAMATEDEHYDROG-RXN: NADP+ + UDP-N-acetyl-alpha-D-muramate <= H+ + NADPH + UDP-N-acetyl-alpha-D-glucosamine-enolpyruvate
- Rhea 12248: UDP-N-acetyl-alpha-D-muramate + NADP(+) = UDP-N-acetyl-3-O-(1-carboxyvinyl)-alpha-D-glucosamine + NADPH + H(+)
- SABIO-RK 3021: NADP+ + UDP-N-acetylmuramate = H+ + NADPH + UDP-N-acetyl-3-(1-carboxyvinyl)-D-glucosamine
- ModelSEED rxn02285 (UDP-N-acetylmuramate:NADP+ oxidoreductase; MurB reductase; R03192; UDP-GlcNAc-enoylpyruvate reductase; UDP-N-acetylenolpyruvoylglucosamine reductase; UDP-N-acetylenolpyruvoylglucosaminereductase; UDP-N-acetylglucosamine-enoylpyruvate reductase; UDP-N-acetylmuramate dehydrogenase; udp-n-acetylmuramate dehydrogenase; uridine diphospho-N-acetylglucosamine-enolpyruvate reductase; uridine diphosphoacetylpyruvoylglucosamine reductase; uridine-5'-diphospho-N-acetyl-2-amino-2-deoxy-3-O-lactylglucose:NADP-oxidoreductase): NADP + UDP-MurNAc = NADPH + H+ + UDP-N-acetylglucosamine enolpyruvate
- VMH UAPGR: Nicotinamide adenine dinucleotide phosphate - reduced + h + UDP-N-acetyl-3-O-(1-carboxyvinyl)-D-glucosamine => Nicotinamide adenine dinucleotide phosphate + UDP-N-acetylmuramate
